Organism: Homo sapiens
Source: UniProt family, family

Members (4):
1. BEST1, BEST2, BEST3, BEST4

Category: Anion channel-forming bestrophin (TC 1.A.46)